EC 5.99.1.1: thiocyanate isomerase

Reaction catalysed:
- benzyl isothiocyanate = benzyl thiocyanate
Other names: isothiocyanate isomerase
Class: Isomerases (EC 5.-.-.-) > Other isomerases (EC 5.99.-.-) > Other isomerases (EC 5.99.1.-)
Rhea reactions: benzyl isothiocyanate = benzyl thiocyanate (RHEA:10004)
